AQP9 (Homo sapiens): relations recorded in PhosphoSitePlus

AQP9 has its phosphorylation controlled by PRKCZ [PMID 17346701, 21873454, 28419510].